Ortholog: coiled-coil alpha-helical rod protein 1
KEGG ortholog K16760
Symbol: CCHCR1

[Functional classification]
- KEGG Orthology (KO) > Brite Hierarchies > Protein families: genetic information processing > Chromosome and associated proteins
- Chromosome and associated proteins > Eukaryotic type > Centrosome formation proteins > Other centrosome associated proteins

[Genes in model organisms]
- Homo sapiens (human): CCHCR1
- Mus musculus (house mouse): Cchcr1
- Rattus norvegicus (rat): Cchcr1
- Danio rerio (zebrafish): cchcr1

[References]
- O'Brien KP et al. The HCR gene on 6p21 is unlikely to be a psoriasis susceptibility gene. J Invest Dermatol 116:750-4 (2001) doi:10.1046/j.0022-202x.2001.01323.x
- Tervaniemi MH et al. Centrosomal localization of the psoriasis candidate gene product, CCHCR1, supports a role in cytoskeletal organization. PLoS One 7:e49920 (2012) doi:10.1371/journal.pone.0049920
